MNXR180587: JM_Cre_663

Reaction: (S)-1-pyrroline-5-carboxylate [side 1] = (S)-1-pyrroline-5-carboxylate [side 2]
Mass and charge balanced. Transport between compartments.

The same reaction in each source database:
- ModelSEED rxn34140 (JM_Cre_663): 1-Pyrroline-5-carboxylate [inside] = 1-Pyrroline-5-carboxylate [outside]
